A drug

Properties:
  Formula: C13H18N2O3
  Exact mass: 250.1317
  Mol weight: 250.29

Efficacy:
  Antiepileptic, Pain relief (neuropathic)

Targets:
  SCN3A
  SCN9A
  SCN10A

Metabolism:
  Enzyme: CYP3A4, CYP2C9, CYP2C19

Interactions:
  CYP inhibition: CYP2C19

Class:
  Neuropsychiatric agent
  DG03199  Antiepileptic agent
  Metabolizing enzyme substrate
  DG01642  CYP2C9 substrate
  DG01639  CYP2C19 substrate
  DG01633  CYP3A/CYP3A4 substrate
  DG02913  CYP3A4 substrate
  Metabolizing enzyme inhibitor
  DG01933  CYP2C19 inhibitor

The drug described above: Lacosamide (JAN/USAN/INN)
KEGG drug D07299
Also called: Erlosamide; Vimpat (TN)

Products:
  LACOSAMIDE (ANI Pharmaceuticals), LACOSAMIDE (Advanced Rx of Tennessee), LACOSAMIDE (Alembic Pharmaceuticals Limited), LACOSAMIDE (Alembic Pharmaceuticals), LACOSAMIDE (American Health Packaging), LACOSAMIDE (American Health Packaging), LACOSAMIDE (Amneal Pharmaceuticals of New York LLC), LACOSAMIDE (Anthea Pharma Private Limited), LACOSAMIDE (Apotex Corp), LACOSAMIDE (Ascend Laboratories), LACOSAMIDE (Aurobindo Pharma Limited), LACOSAMIDE (Aurobindo Pharma Limited), LACOSAMIDE (Breckenridge Pharmaceutical), LACOSAMIDE (Camber Pharmaceuticals), LACOSAMIDE (Camber Pharmaceuticals), LACOSAMIDE (Camber Pharmaceuticals), LACOSAMIDE (Coupler LLC), LACOSAMIDE (Dr. Reddy's Laboratories), LACOSAMIDE (Florida Pharmaceutical Products), LACOSAMIDE (Fosun Pharma USA), LACOSAMIDE (Fresenius Kabi USA), LACOSAMIDE (Gland Pharma Limited), LACOSAMIDE (Glenmark Pharmaceuticals Inc. USA), LACOSAMIDE (Glenmark Pharmaceuticals Limited), LACOSAMIDE (Golden State Medical Supply), LACOSAMIDE (Indoco Remedies Limited), LACOSAMIDE (Indoco Remedies Limited), LACOSAMIDE (Kanchan Healthcare), LACOSAMIDE (Kanchan Healthcare), LACOSAMIDE (Leading Pharma), LACOSAMIDE (MSN LABORATORIES PRIVATE LIMITED), LACOSAMIDE (Macleods Pharmaceuticals Limited), LACOSAMIDE (Major Pharmaceuticals), LACOSAMIDE (Major Pharmaceuticals), LACOSAMIDE (Marlex Pharmaceuticals), LACOSAMIDE (NorthStar Rx LLC), LACOSAMIDE (NorthStar RxLLC), LACOSAMIDE (NorthStar RxLLC), LACOSAMIDE (Novadoz Pharmaceuticals LLC), LACOSAMIDE (Novadoz Pharmaceuticals LLC), LACOSAMIDE (PAI Holdings), LACOSAMIDE (Precision Dose), LACOSAMIDE (Proficient Rx LP), LACOSAMIDE (REMEDYREPACK), LACOSAMIDE (REMEDYREPACK), LACOSAMIDE (REMEDYREPACK), LACOSAMIDE (REMEDYREPACK), LACOSAMIDE (REMEDYREPACK), LACOSAMIDE (Sagent Pharmaceuticals), LACOSAMIDE (ScieGen Pharmaceuticals), LACOSAMIDE (Sintetica US LLC), LACOSAMIDE (Somerset Therapeutics), LACOSAMIDE (Sun Pharmaceutical Industries), LACOSAMIDE (Trigen Laboratories), LACOSAMIDE (Tris Pharma), LACOSAMIDE (Unichem Pharmaceuticals (USA)), LACOSAMIDE (Virtus Pharmaceuticals), LACOSAMIDE (Westminster Pharmaceuticals), LACOSAMIDE (Westminster Pharmaceuticals), LACOSAMIDE (XLCare Pharmaceuticals), LACOSAMIDE (Zydus Lifesciences Limited), LACOSAMIDE (Zydus Pharmaceuticals USA), LACOSAMIDE (Zydus Pharmaceuticals USA), LACOSAMIDE ORAL SOLUTION (Ajenat Pharmaceuticals LLC), LACOSAMIDE ORAL SOLUTION (Ascend Laboratories), LACOSAMIDE ORAL SOLUTION (Chartwell Governmental & Specialty RX), LACOSAMIDE ORAL SOLUTION (Chartwell RX), LACOSAMIDE ORAL SOLUTION (Florida Pharmaceutical Products), LACOSAMIDE ORAL SOLUTION (Kesin Pharma Corporation), LACOSAMIDE ORAL SOLUTION (Kesin Pharmaceutical Corporation)

Classification:
  Anatomical Therapeutic Chemical (ATC) classification > N NERVOUS SYSTEM > N03 ANTIEPILEPTICS > N03A ANTIEPILEPTICS > N03AX Other antiepileptics > N03AX18 Lacosamide
  USP drug classification > Anticonvulsants > Sodium Channel Agents > Lacosamide
  Therapeutic category of drugs in Japan > 1  Agents affecting nervous system and sensory organs > 11  Agents affecting central nervous system > 113  Antiepileptics > 1139  Others
  Drug groups > Neuropsychiatric agent > DG03199  Antiepileptic agent
  Drug groups > Metabolizing enzyme substrate > DG01642  CYP2C9 substrate
  Drug groups > Metabolizing enzyme substrate > DG01639  CYP2C19 substrate
  Drug groups > Metabolizing enzyme substrate > DG01633  CYP3A/CYP3A4 substrate > DG02913  CYP3A4 substrate
  Drug groups > Metabolizing enzyme inhibitor > DG01933  CYP2C19 inhibitor
  Drug classes > Neuropsychiatric agent > DG03199  Antiepileptic agent
  Target-based classification of drugs > Ion channels > Voltage-gated ion channels > Sodium channels > SCN3A
  Target-based classification of drugs > Ion channels > Voltage-gated ion channels > Sodium channels > SCN9A
  Target-based classification of drugs > Ion channels > Voltage-gated ion channels > Sodium channels > SCN10A
  New drug approvals in the USA [br08319.html] > New molecular entities and new therapeutic biological products
  New drug approvals in Europe [br08329.html] > European public assessment reports (EPAR) authorised medicine
  New drug approvals in Japan [br08318.html] > Drugs with new active ingredients
  New drug approvals in the USA, Europe and Japan [br08328.html] > Approval dates by FDA, EMA and PMDA
  Drug metabolizing enzymes and transporters [br08309.html] > Drug metabolizing enzymes
  Pharmacogenomic biomarkers [br08341.html] > Polymorphisms and mutations affecting drug response

Comment:
  Treatment of epilepsy and neuropathic pain
  Therapeutic category: 1139
  ATC code: N03AX18
  Product: D07299<JP/US>

Cross-references:
  CAS: 175481-36-4
  PubChem: 51091636
  PDB-CCD: LQO[PDBj]
  LigandBox: D07299
